Organism: Homo sapiens
Source: OmniPath curated transcription factor targets

Targets, with the resources that list them (1):
- BCL6 (BCL6 transcription repressor): CollecTRI, DoRothEA, TRRUST; PMID 23974956

Transcription factor: MEF2B (myocyte enhancer factor 2B)
